# CsrA regulon

Organism: Escherichia coli K-12 MG1655
Source: RegulonDB 14.5
Regulator type: regulator
Targets: 16 genes (6 activated, 10 repressed, 0 both)
Sequences: binding site in capitals, flanks in lower case

Regulated transcription units and genes:
- moaABCDE: moaA, GTP 3',8'-cyclase; moaB, protein MoaB; moaC, cyclic pyranopterin monophosphate synthase; moaD, molybdopterin synthase sulfur carrier subunit; moaE, molybdopterin synthase catalytic subunit
    activator, site ttcgcctcccGTATCTGGAAAggtgtacatg at -13.0 from the first gene; confirmed evidence (binding of purified proteins; gene expression analysis; site mutation). PMID 23274138
    activator, site ttgccaccagGGCGAAGGAAGaaatgacttc at -41.0 from the first gene; confirmed evidence (binding of purified proteins; gene expression analysis; site mutation). PMID 23274138
- iraD: ytiC, protein YtiC; ytiD, protein YtiD; idlP, iraD leader peptide; iraD, anti-adaptor protein IraD
    repressor, site tgtctcagacTGACATGGATGtaatgaacaa at 311.0 from the first gene; strong evidence (inferred from direct assay; inferred from expression pattern; site mutation). PMID 28851853
    repressor, site ttatactttgCTGACAGGATTcaggcctgtc at 284.0 from the first gene; strong evidence (inferred from expression pattern; site mutation). PMID 28851853
- rpoE: rpoE, RNA polymerase sigma factor RpoE
    repressor, site gggagactttACCTCGGATGAgcgagcagtt at -2.0 from the first gene; confirmed evidence (binding of purified proteins; inferred from expression pattern; site mutation). PMID 28924029
    repressor, site ggaaatttggTTTGGGGAGACtttacctcgg at -16.0 from the first gene; strong evidence (binding of purified proteins; inferred from expression pattern). PMID 28924029
    repressor, site caaattgcagCTAATGGAGTGgcgtttcgat at -54.0 from the first gene; confirmed evidence (binding of purified proteins; inferred from expression pattern; site mutation). PMID 20924029
- iraD: idlP, iraD leader peptide; iraD, anti-adaptor protein IraD
    repressor, site tgtctcagacTGACATGGATGtaatgaacaa at -28.0 from the first gene; strong evidence (inferred from direct assay; inferred from expression pattern; site mutation). PMID 28851853
- ymdA: ymdA, uncharacterized protein YmdA
    activator, site gccaacctgaAAGTATGGATAacacaaccct at -49.0 from the first gene; strong evidence (binding of purified proteins; gene expression analysis). PMID 32934077
    activator, site ataacacaacCCTCAAGGATGactaatcatt at -31.0 from the first gene; strong evidence (binding of purified proteins; gene expression analysis). PMID 32934077
- gadA: gadA, glutamate decarboxylase A
    repressor, site taaatttaagGAgttcgaaatg at -8.5 from the first gene; strong evidence (electrophoretic mobility shift assay with purified protein evidence; binding of purified proteins; inferred from expression pattern). PMID 38319100
    repressor, site gctgttaacgGAtttccgctca at 21.5 from the first gene; strong evidence (electrophoretic mobility shift assay with purified protein evidence; binding of purified proteins; inferred from expression pattern). PMID 38319100
- gadB: gadB, glutamate decarboxylase B
    repressor, site tcattttaagGAgtttaaaatg at -8.5 from the first gene; strong evidence (human inference of function from sequence; electrophoretic mobility shift assay with purified protein evidence; binding of purified proteins; inferred from expression pattern). PMID 38319100
- gadBC: gadB, glutamate decarboxylase B; gadC, L-glutamate:4-aminobutyrate antiporter
    repressor, site gcaagtaacgGAtttaaggtcg at 21.5 from the first gene; strong evidence (human inference of function from sequence; electrophoretic mobility shift assay with purified protein evidence; binding of purified proteins; inferred from expression pattern). PMID 38319100
- ydeO: ydeO, DNA-binding transcriptional dual regulator YdeO
    repressor, site ttgttttaagGAgataaaatgt at -7.5 from the first gene; weak evidence (human inference of function from sequence; electrophoretic mobility shift assay with purified protein evidence; inferred from expression pattern). PMID 38319100
- gadE: gadE, DNA-binding transcriptional activator GadE
    repressor, site taacggctaaGGagcaagttat at -9.5 from the first gene; weak evidence (human inference of function from sequence; electrophoretic mobility shift assay with purified protein evidence; inferred from expression pattern). PMID 38319100
